Module: Terephthalate degradation, terephthalate => 3,4-dihydroxybenzoate
KEGG module M00624
Class: Pathway modules > Xenobiotics biodegradation > Aromatics degradation

[Reaction steps]
(1) Terephthalate => (3S,4R)-3,4-Dihydroxycyclohexa-1,5-diene-1,4-dicarboxylate. Terephthalate + Oxygen + NADH + H+ <=> (3S,4R)-3,4-Dihydroxycyclohexa-1,5-diene-1,4-dicarboxylate + NAD+ (R05148, EC 1.14.12.15); catalysed by terephthalate 1,2-dioxygenase oxygenase component alpha subunit (tphA2, K18074), terephthalate 1,2-dioxygenase oxygenase component beta subunit (tphA3, K18075), terephthalate 1,2-dioxygenase reductase component (tphA1, K18077).
(2) (3S,4R)-3,4-Dihydroxycyclohexa-1,5-diene-1,4-dicarboxylate => 3,4-Dihydroxybenzoate. (3S,4R)-3,4-Dihydroxycyclohexa-1,5-diene-1,4-dicarboxylate + NAD+ <=> 3,4-Dihydroxybenzoate + CO2 + NADH + H+ (R01633, EC 1.3.1.53); catalysed by 1,2-dihydroxy-3,5-cyclohexadiene-1,4-dicarboxylate dehydrogenase (tphB, K18076).

[Required orthologs, block by block]
(1) complex of terephthalate 1,2-dioxygenase oxygenase component alpha subunit (tphA2, K18074) + terephthalate 1,2-dioxygenase oxygenase component beta subunit (tphA3, K18075) + terephthalate 1,2-dioxygenase reductase component (tphA1, K18077)
(2) 1,2-dihydroxy-3,5-cyclohexadiene-1,4-dicarboxylate dehydrogenase (tphB, K18076)

[Logical definition]
K18074+K18075+K18077 K18076

[Organisms with the complete set]
* 8 genomes: Bacteria 8
* Including Rhodoferax sediminis CHu59-6-5, Variovorax paradoxus B4, Comamonas thiooxydans, Comamonas testosteroni TK102, Ramlibacter tataouinensis, Hydrogenophaga sp. PBC

[Pathways]
* Polycyclic aromatic hydrocarbon degradation (map00624)
* Metabolic pathways (map01100)
* Microbial metabolism in diverse environments (map01120)
* Degradation of aromatic compounds (map01220)

[Reaction modules]
* RM005  Dihydroxylation of aromatic ring, type 1a (dioxygenase and decarboxylating dehydrogenase reactions)
